Gpat2 (MGI:MGI:2684962)
GO-CAM causal activity model. Organism: Mus musculus.

Annotated activities:
- Gpat2 has glycerol-3-phosphate O-acyltransferase activity [direct assay: PMID 14724270]
- Gpat2 acts causally upstream of or within glycerol-3-phosphate metabolic process [direct assay: PMID 17689486]
- Gpat2 acts causally upstream of or within triglyceride biosynthetic process [direct assay: PMID 17689486]
Other statements:
- Gpat2 (located in mitochondrion) [direct assay: PMID 14724270]